Biosynthetic pathway of n3 and n6 PUFAs highlighting a set of genes known to play key roles in the biosynthesis and metabolism of LC-PUFAs in two parallel and competing pathways
Genetic Variants in the FADS Gene: Implications for Dietary Recommendations for Fatty Acid Intake. Rasika A. Mathias, et al. Curr Nutr Rep. ;3(2):139-148. PMC4070521, F1

Biosynthetic pathway of n3 and n6 PUFAs highlighting a set of genes known to play key roles in the biosynthesis and metabolism of LC-PUFAs in two parallel and competing pathways. Enzymatic products from these genes convert 18-carbon (18C) n-6 or n-3 essential PUFAs (abundant in the modern western diet [MWD]) into LC-PUFA.

Possible Homo sapiens genes, matched automatically to the figure's text: FADS2, GLA, FADS1, ACY1
